Notch signaling pathway inhibition leads to intestinal differentiation
Signaling Pathways in the Pathogenesis of Barrett’s Esophagus and Esophageal Adenocarcinoma. Ksenia Maslenkina, et al. Int J Mol Sci. 2023 Jun;24(11). PMC10253447, F1

Notch signaling pathway inhibition leads to intestinal differentiation. Blue arrows indicate positive regulation. Red blunt lines indicate negative regulation

Automatic matches of the figure's words to Homo sapiens gene names (unchecked): DLL1, RBPJ, ATOH1, HES1, MUC2
